Reaction: 15-oxoprostaglandin F2alpha = prostaglandin I2
Mass and charge balanced.

The same reaction in each source database:
- BiGG: 15-Keto-Prostaglandin F2A = Prostaglandin I2

Names: Formation of Prostaglandin I2

Source identifiers: BiGG PROSTGI2c
MetaNetX MNXR162358
